Dietary sources and metabolic pathway of PUFAs
Current Evidence Linking Polyunsaturated Fatty Acids with Cancer Risk and Progression. Maria Azrad, et al. Front Oncol. 2013;3:224. PMC3761560, Figure 1
